Isoproterenol
Oryctolagus cuniculus, Comparative Toxicogenomics Database, MeSH D007545

Isoproterenol results in increased expression of:
- MB, TNNI3 (PMID 20554997)

Isoproterenol results in increased degradation of protein:
- TNNI3 (PMID 15505489)

Interactions in context:
- tetrandrine inhibits the reaction [Isoproterenol results in increased expression of MB] (PMID 20554997)
- [Isoproterenol co-treated with TNF protein] results in increased secretion of TNNI3 protein (PMID 15505489)
- tetrandrine inhibits the reaction [Isoproterenol results in increased expression of TNNI3] (PMID 20554997)
